# The Cut Copper Homeostasis (Cut) Family (TC 9.B.158)

Transporter Classification Database family. Class 9: Incompletely Characterized Transport Systems; subclass 9.B: Putative transport proteins.

CutC is one of the six members of Cut family proteins, involved in prokaryotic copper homeostasis. The human homolog of CutC (hCutC) is an intracellular copper-binding protein with unknown physiological function. The Cut protein family is associated with copper homeostasis and involved in uptake, storage, delivery, and efflux of copper. CutC is a member of the Cut family and is suggested to be involved in efflux trafficking of cuprous ion. Li et al. 2010 reported the biochemical and structural characterization of human CutC (hCutC). hCutC can bind Cu+ with a stoichiometry of 1:1 and an apparent dissociation constant of 15.5+/-2.8 microM. hCutC assumes a typical TIM-barrel fold and forms a tetramer in both crystal structure and solution which is different from the dimeric architecture of the bacterial CutC. Structure analysis and sequence comparison of CutC proteins from different species revealed two strictly conserved Cys residues on the inner surface of the C-terminal end of the TIM-barrel. Mutations of the two Cys residues impair the ability of hCutC to bind Cu+. Their results suggest that hCutC functions as an enzyme with Cu+ as a cofactor rather than a copper transporter. The potential Cu+-binding site consists of the two Cys residues and other conserved residues in the vicinity.